Caption: Schematic representation of the kinetic mechanism of Aβ42 aggregation at starting concentrations mtot>~20μM described by Eq. (14). The model of Aβ42 aggregation comprises irreversible on-pathway fibril formation (primary nucleation, secondary nucleation, and saturating elongation, shown in blue) and reversible ‘off-pathway’ oligomerization (shown in red). Adapted from Ghosh et al. [52] published in Proc. Natl. Acad. Sci. USA while the authors were U.S. Government employees at the National Institutes of Health
Paper: Modeling Protein Aggregation Kinetics from NMR Data☆. Vitali Tugarinov, et al. J Mol Biol. 2025 Dec 01;437(23). PMC12235721, F6
Pathway figure: Kinetic mechanism of AB42 aggregation at starting concentrations mtot>~20μM described by Eq
